YNCI0005W (SGD:S000006606)
Organism: Saccharomyces cerevisiae S288C
Type: Gene Ontology causal activity model

Annotated activities:
- YNCI0005W acts in translational elongation [curator inference: PMID 9023104]
- YNCI0005W has triplet codon-amino acid adaptor activity [match to sequence model: PMID 9023104]
Other statements:
- YNCI0005W (located in cytosol) [curator inference: PMID 9023104]